A compound

Properties
* Formula: C12H16ClNO
* Exact mass: 225.092
* Mol weight: 225.7145

Reactions
* Butachlor + 2 Reduced ferredoxin + Oxygen <=> this compound + Butyl formate + 2 Oxidized ferredoxin + H2O (R11812, EC 1.14.15.23)

The compound described above: 2-Chloro-N-(2,6-diethylphenyl)acetamide
KEGG compound C21712

Cross-references
* CAS: 6967-29-9
* PubChem: 350078289
